Organism: Mycobacterium leprae (strain TN)

Regulator: Arginine repressor, gene argR (ML1411), UniProt P57992
  Location: Cytoplasm
  Function: Regulates arginine biosynthesis genes.

Sub-pathway: L-ornithine and N-acetyl-L-glutamate from L-glutamate and N(2)-acetyl-L-ornithine (cyclic)
Step 1 of 1: Arginine biosynthesis bifunctional protein ArgJ, gene argJ (ML1407), UniProt Q9CC14, EC 2.3.1.35, 2.3.1.1
  N(2)-acetyl-L-ornithine + L-glutamate = N-acetyl-L-glutamate + L-ornithine [RHEA:15349]
  L-glutamate + acetyl-CoA = N-acetyl-L-glutamate + CoA + H(+) [RHEA:24292]
  Location: Cytoplasm
  Function: Catalyzes two activities which are involved in the cyclic version of arginine biosynthesis: the synthesis of N-acetylglutamate from glutamate and acetyl-CoA as the acetyl donor, and of ornithine by transacetylation between N(2)-acetylornithine and glutamate.
  Evidence for the pathway: by sequence model

Sub-pathway: N(2)-acetyl-L-ornithine from L-glutamate
Step 1 of 4: Arginine biosynthesis bifunctional protein ArgJ, gene argJ (ML1407), UniProt Q9CC14, EC 2.3.1.35, 2.3.1.1
  N(2)-acetyl-L-ornithine + L-glutamate = N-acetyl-L-glutamate + L-ornithine [RHEA:15349]
  L-glutamate + acetyl-CoA = N-acetyl-L-glutamate + CoA + H(+) [RHEA:24292]
  Location: Cytoplasm
  Function: Catalyzes two activities which are involved in the cyclic version of arginine biosynthesis: the synthesis of N-acetylglutamate from glutamate and acetyl-CoA as the acetyl donor, and of ornithine by transacetylation between N(2)-acetylornithine and glutamate.
  Evidence for the pathway: by sequence model
Step 2 of 4: Acetylglutamate kinase, gene argB (ML1408), UniProt Q9CC13, EC 2.7.2.8
  N-acetyl-L-glutamate + ATP = N-acetyl-L-glutamyl 5-phosphate + ADP [RHEA:14629]
  Location: Cytoplasm
  Evidence for the pathway: by sequence model
Step 3 of 4: N-acetyl-gamma-glutamyl-phosphate reductase, gene argC (ML1406), UniProt Q9CC15, EC 1.2.1.38
  N-acetyl-L-glutamate 5-semialdehyde + phosphate + NADP(+) = N-acetyl-L-glutamyl 5-phosphate + NADPH + H(+) [RHEA:21588]
  Location: Cytoplasm
  Function: Catalyzes the NADPH-dependent reduction of N-acetyl-5-glutamyl phosphate to yield N-acetyl-L-glutamate 5-semialdehyde.
  Evidence for the pathway: by sequence model
Step 4 of 4: Acetylornithine aminotransferase, gene argD (ML1409), UniProt Q9CC12, EC 2.6.1.11
  N(2)-acetyl-L-ornithine + 2-oxoglutarate = N-acetyl-L-glutamate 5-semialdehyde + L-glutamate [RHEA:18049]
  Cofactors: pyridoxal 5'-phosphate
  Location: Cytoplasm
  Evidence for the pathway: by sequence model

Sub-pathway: carbamoyl phosphate from bicarbonate
Step 1 of 1: Carbamoyl phosphate synthase small chain, gene carA (ML0535), UniProt Q9CCR3, EC 6.3.5.5
  hydrogencarbonate + L-glutamine + 2 ATP + H2O = carbamoyl phosphate + L-glutamate + 2 ADP + phosphate + 2 H(+) [RHEA:18633]
  L-glutamine + H2O = L-glutamate + NH4(+) [RHEA:15889]
  Evidence for the pathway: by sequence model
Step 1 of 1: Carbamoyl phosphate synthase large chain, gene carB (ML0536), UniProt Q9CCR2, EC 6.3.4.16, 6.3.5.5
  hydrogencarbonate + L-glutamine + 2 ATP + H2O = carbamoyl phosphate + L-glutamate + 2 ADP + phosphate + 2 H(+) [RHEA:18633]
  hydrogencarbonate + NH4(+) + 2 ATP = carbamoyl phosphate + 2 ADP + phosphate + 2 H(+) [RHEA:18029]
  Cofactors: Mg(2+), Mn(2+)
  Function: Large subunit of the glutamine-dependent carbamoyl phosphate synthetase (CPSase). CPSase catalyzes the formation of carbamoyl phosphate from the ammonia moiety of glutamine, carbonate, and phosphate donated by ATP, constituting the first step of 2 biosynthetic pathways, one leading to arginine and/or urea and the other to pyrimidine nucleotides. The large subunit (synthetase) binds the substrates ammonia (free or transferred from glutamine from the small subunit), hydrogencarbonate and ATP and carries out an ATP-coupled ligase reaction, activating hydrogencarbonate by forming carboxy phosphate which reacts with ammonia to form carbamoyl phosphate.
  Evidence for the pathway: by sequence model

Sub-pathway: L-arginine from L-ornithine and carbamoyl phosphate
Step 1 of 3: Ornithine carbamoyltransferase, gene argF (ML1410), UniProt Q9CC11, EC 2.1.3.3
  carbamoyl phosphate + L-ornithine = L-citrulline + phosphate + H(+) [RHEA:19513]
  Location: Cytoplasm
  Evidence for the pathway: by sequence model
Step 2 of 3: Argininosuccinate synthase, gene argG (ML1412), UniProt Q9CC10, EC 6.3.4.5
  L-citrulline + L-aspartate + ATP = 2-(N(omega)-L-arginino)succinate + AMP + diphosphate + H(+) [RHEA:10932]
  Location: Cytoplasm
  Evidence for the pathway: by sequence model
Step 3 of 3: Argininosuccinate lyase, gene argH (ML1413), UniProt Q9CC09, EC 4.3.2.1
  2-(N(omega)-L-arginino)succinate = fumarate + L-arginine [RHEA:24020]
  Location: Cytoplasm
  Evidence for the pathway: by sequence model

Pathway: L-arginine biosynthesis (amino-acid biosynthesis) in Mycobacterium leprae (strain TN).
